Events in order:
1. Molecular initiating event: Cardiac ion channels blockade [molecular level]
2. Key event: Prolongation of Action Potential Duration [organ level]
3. Key event: Increased the early premature depolarizations during repolarization [cellular level]
4. Adverse outcome: Increased incidence of cardiovascular morbidity and mortality in the general population [population level]

Causal links:
- Cardiac ion channels blockade leads to Prolongation of Action Potential Duration (adjacent, evidence high, quantitative understanding high)
- Prolongation of Action Potential Duration leads to Increased the early premature depolarizations during repolarization (adjacent, evidence high, quantitative understanding moderate)
- Increased the early premature depolarizations during repolarization leads to Increased incidence of cardiovascular morbidity and mortality in the general population (adjacent, evidence moderate, quantitative understanding moderate)

Prototypical stressors: Cisapride (CAS 81098-60-4); Terfenadine (CAS 50679-08-8); Arsenic (CAS 7440-38-2); Halogenated Hydrocarbons; terfenadine

Taxa (evidence): human and other cells in culture (high), guinea pig (high), rabbit (high)
Life stages: Not Otherwise Specified (moderate)
Sex: Mixed (high)

Name: Cardiac ion channels blockade  leading to  increased incidence of cardiovascular morbidity and mortality
Adverse outcome pathway 519, AOP-Wiki. Short name: Cardiac ion channels blockade, sudden cardiac death

Abstract:
This Adverse Outcome Pathway (AOP) describes the mechanistic sequence of events linking cardiac ion channel blockade to increased incidence of cardiovascular morbidity and mortality . The Molecular Initiating Event (MIE) involves the blockade of key cardiac ion channels, such as hERG potassium channels, which disrupt ion currents critical for maintaining normal cardiac action potential. This triggers a cascade of Key Events (KEs), beginning with the prolongation of action potential duration (APD), which promotes early afterdepolarizations (EADs). These EADs lead to triggered activity, resulting in the onset of cardiac arrhythmias, such as Torsades de Pointes or ventricular fibrillation. Sustained arrhythmias impair cardiac output, culminating in sudden cardiac death. The Key Event Relationships (KERs) demonstrate strong biological plausibility and are supported by empirical evidence, including dose-response relationships, in vitro and in vivo studies, and clinical data linking QT prolongation to arrhythmic risk ( e.g.,Regulatory guidelines e.g., ICH S7B, E14). Despite some uncertainties, such as individual variability in repolarization reserve, this AOP provides a robust framework for predicting the cardiotoxicity of compounds, guiding risk assessment, drug development, and regulatory decision-making.

Background:
Sudden cardiac death caused by arrhythmias is a major concern in cardiotoxicity, especially in the context of pharmaceutical development and chemical safety assessment. Many drugs and chemicals can inadvertently block cardiac ion channels, such as the hERG potassium channel, leading to arrhythmogenic events. The ability to predict and mitigate such risks early in the development process is critical for ensuring patient safety and regulatory compliance.
This AOP, "Cardiac Ion Channel Blockade Leading to increased incidence of cardiovascular morbidity and mortality." provides a mechanistic understanding of how ion channel blockade initiates a series of cellular and tissue-level events, ultimately resulting in a fatal adverse outcome. By defining the sequence of molecular and physiological changes and their relationships, the AOP serves as a structured framework to guide the evaluation of cardiotoxic risks. It is particularly relevant in areas such as drug screening, environmental toxicology, and the development of computational models for safety assessment. The application of this AOP extends to identifying compounds with ion channel blocking properties, designing safer drugs, and supporting regulatory decision-making by incorporating mechanistic data into risk assessment frameworks. This approach aligns with the principles of evidence-based toxicology, offering a pathway to more predictive and reliable safety assessments.

Development strategy:
1. Problem Formulation
Define the Scope: Establish the biological and regulatory significance of cardiac ion channel blockade in causing arrhythmias and sudden cardiac death.
Biological Scope: Focus on ion channels critical for cardiac electrophysiology (e.g., hERG, sodium, and calcium channels).
Regulatory Scope: Align with safety evaluation needs in pharmacology and toxicology, such as drug-induced QT prolongation, environmental toxicants, and cardiac risk assessments.
End Users: Identify the primary users of the AOP, including regulatory agencies (e.g., FDA, EMA), pharmaceutical developers, and environmental toxicologists.
2. Literature Review and Data Collection
Identify Key Events (KEs):
Search for peer-reviewed studies and datasets linking ion channel blockade to cardiac electrophysiological dysfunctions.
Include preclinical models, clinical data, and computational simulations.
Map Key Event Relationships (KERs):
Collect experimental evidence for causality between successive KEs.
Review dose-response data and time-course relationships to establish quantitative links.
Data Sources:
Databases like PubMed, TOXNET, and the AOP-Wiki platform.
High-throughput screening data and in vitro electrophysiology studies (e.g., patch-clamp assays for hERG).
3. Molecular Initiating Event (MIE) Identification
Pinpoint the blockade of specific cardiac ion channels as the MIE.
Focus on hERG channel inhibition due to its established link with QT prolongation.
Include other ion channels where evidence supports their involvement in arrhythmogenesis.
Assess potential co-factors, such as genetic predispositions (e.g., Long QT Syndrome) or electrolyte imbalances (e.g., hypokalemia).
4. Key Event (KE) Development
Define cellular, tissue, and organ-level KEs that lead to arrhythmia-associated sudden cardiac death.
Examples of KEs:
Prolongation of action potential duration (APD).
Formation of early afterdepolarizations (EADs).
Triggered activity.
Induction of cardiac arrhythmias.
Reduction in cardiac output.
Sudden cardiac death.
Ensure each KE is:
Observable: Measurable in experimental or clinical settings.
Biologically Plausible: Supported by mechanistic evidence.
Relevant: Tied directly to the adverse outcome.
5. Key Event Relationships (KERs)
Develop Evidence Chains: Establish how each KE leads to the next, based on experimental data.
Define Relationship Characteristics:
Biological plausibility.
Empirical support (dose-response, time course, etc.).
Quantitative understanding (e.g., thresholds for APD prolongation leading to EADs).
Address Uncertainties:
Investigate variability across species and individual susceptibility factors.
6. Integration of Quantitative Data
Develop models that link MIEs and KEs quantitatively, where possible.
Use computational tools, such as electrophysiological simulations, to predict arrhythmogenic risk.
Incorporate dose-response and temporal relationship data to build predictive frameworks.
Collaborate with databases like the OECD QSAR Toolbox for integrating chemical-specific data.

Overall assessment:
This AOP provides a structured and scientifically plausible framework to understand and predict the cardiotoxicity of compounds. Its assessment is based on biological plausibility, empirical evidence, applicability, and limitations, as summarized below:
Biological Plausibility
The AOP builds on well-established mechanisms of cardiac electrophysiology, where ion channel blockade (e.g., hERG potassium channel inhibition) leads to prolonged action potential duration (APD), early afterdepolarizations (EADs), and arrhythmogenesis.
Strong mechanistic understanding exists for key ion channels (potassium, sodium, and calcium) and their role in maintaining cardiac rhythm.
The causal relationships between key events, such as prolonged APD and EAD formation, are supported by experimental and clinical data.
Empirical Evidence
Robust dose-response relationships between ion channel inhibitors and QT prolongation, a measurable surrogate for APD prolongation.
In vitro studies (e.g., patch-clamp assays) demonstrate a clear link between ion channel inhibition and arrhythmogenic changes in cardiac cells.
In vivo and clinical studies provide evidence for the progression from arrhythmias to sudden cardiac death.
Applicability
The AOP is broadly applicable across drug safety assessment, environmental toxicology, and regulatory frameworks, particularly in screening for cardiotoxic risks of chemicals and pharmaceuticals. It supports the development of non-animal testing methods, such as high-throughput in vitro assays and computational models.
Utility
The AOP facilitates the identification of ion channel blocking liabilities early in drug discovery and development.
It can guide regulatory decision-making, aligning with international safety guidelines (e.g., ICH S7B and E14 for QT prolongation and cardiac safety).
2. Limitations and Uncertainties
Variability in Response
Individual susceptibility to arrhythmias varies due to factors such as genetic predispositions (e.g., Long QT Syndrome), electrolyte imbalances (e.g., hypokalemia), and comorbidities.
Species-specific differences in cardiac electrophysiology may complicate extrapolation of results from animal models to humans.
Data Gaps
Limited quantitative understanding of some Key Event Relationships (KERs), such as the thresholds for EAD formation leading to arrhythmias.
Insufficient data for certain compounds, particularly environmental toxicants, to establish their arrhythmogenic potential.
Complexity of the Outcome
Arrhythmias are influenced by multiple factors, including heart rate, autonomic nervous system regulation, and structural heart diseases, which are not fully captured in the AOP.
The transition from arrhythmias to sudden cardiac death can involve stochastic events, making prediction challenging.
Lack of High-Throughput Tools for Downstream KEs
While ion channel blockade and APD prolongation are measurable using in vitro assays, downstream events like arrhythmias and reduced cardiac output require more complex models.

Domain of applicability:
1. Biological Domain
Taxonomic Applicability:
Primarily applicable to mammalian species, with a strong focus on humans due to the clinical relevance of cardiac arrhythmias and sudden cardiac death.
Experimental data supporting this AOP are predominantly derived from human cardiac cells (e.g., induced pluripotent stem cell-derived cardiomyocytes), animal models (e.g., rodents, rabbits, and dogs), and non-human primates.
Cross-species differences in cardiac ion channel expression and function should be considered, especially when extrapolating results from animal studies to humans.
Life Stage:
Relevant across all life stages but particularly critical for adults and the elderly, who are more susceptible to arrhythmias due to age-related cardiac changes or co-morbidities.
Can also apply to pediatric populations with congenital heart defects or genetic predispositions (e.g., Long QT Syndrome).
Sex:
No sex-specific differences in the core mechanism of ion channel blockade. However, evidence suggests that females may be at a higher risk for drug-induced arrhythmias due to differences in cardiac repolarization and hormonal influences.
2. Chemical Domain
Types of Chemicals:
Pharmaceuticals:
Drugs that block cardiac ion channels, such as hERG channel blockers (e.g., cisapride, dofetilide, terfenadine).
Anti-arrhythmic drugs with off-target effects, including sodium and calcium channel blockers.
Environmental Toxicants:
Chemicals with cardiotoxic potential, such as heavy metals (e.g., arsenic, lead) or industrial pollutants.
Natural Toxins:
Naturally occurring substances, such as marine toxins (e.g., ciguatoxins) that affect ion channels.
New Chemicals:
Applicable in the assessment of novel compounds where ion channel-blocking activity is suspected.
Chemical Properties:
Compounds with physicochemical properties allowing interaction with ion channel binding sites.
Lipophilic drugs are particularly prone to off-target effects on cardiac ion channels.
3. Regulatory Domain
Pharmaceutical Development:
Integral to preclinical safety assessment in the drug discovery pipeline, focusing on ion channel interaction (e.g., ICH S7B guidelines for non-clinical evaluation of QT prolongation).
Supports clinical risk management strategies for arrhythmia-prone drugs (e.g., ICH E14 guidelines for assessing QT interval prolongation in humans).
Environmental Toxicology:
Relevant for evaluating environmental pollutants or industrial chemicals with potential cardiotoxicity.
Can be used in ecological risk assessment to study impacts on non-human species with similar cardiac electrophysiological properties.
Chemical Risk Assessment:
Applicable in regulatory frameworks for the evaluation of consumer products, food additives, and industrial chemicals with cardiotoxic potential.
4. Mechanistic Domain
Ion Channels:
Particularly relevant to compounds that affect:
hERG potassium channels (KCNH2): Most commonly implicated in QT prolongation.
Voltage-gated sodium channels (Nav1.5): Critical for action potential initiation and propagation.
Voltage-gated calcium channels (Cav1.2): Essential for plateau phase and excitation-contraction coupling.
Physiological Processes:
Focused on pathways influencing cardiac electrophysiology, including action potential generation, repolarization, and propagation.

Essentiality of the key events:
1. Molecular Initiating Event (MIE): Cardiac Ion Channel Blockade
Essentiality: High
The blockade of key cardiac ion channels, particularly hERG potassium channels, initiates the cascade of events in this AOP.
Experimental evidence demonstrates that blocking hERG channels prolongs the action potential duration (APD) and predisposes cardiomyocytes to arrhythmias.
Modulating the MIE (e.g., preventing ion channel blockade through selective drug design) directly prevents downstream events.
2. KE1: Prolongation of Action Potential Duration (APD)
Essentiality: High
Prolonged APD is a hallmark of disrupted cardiac electrophysiology, creating conditions for early afterdepolarizations (EADs).
Pharmacological studies confirm that compounds causing QT interval prolongation (a surrogate marker of prolonged APD) increase the risk of arrhythmias.
Reversing APD prolongation (e.g., with selective ion channel activators) prevents the formation of EADs, highlighting its critical role in the pathway.
3. KE2: Early Afterdepolarizations (EADs)
Essentiality: High
EADs are a direct consequence of prolonged APD and serve as a primary trigger for arrhythmogenic activity.
Experimental studies demonstrate that preventing EADs, either by stabilizing the action potential plateau or enhancing repolarization, interrupts the progression to triggered activity and arrhythmias.
Compounds that block EAD formation (e.g., late sodium current inhibitors) effectively reduce arrhythmia risk.
4. AO: Increased incidence of cardiovascular morbidity and mortality
Essentiality: High
Cardiac arrhythmias, particularly Torsades de Pointes (TdP) or ventricular fibrillation, are the immediate precursors to reduced cardiac output and sudden cardiac death.
Clinical and experimental evidence demonstrates that preventing arrhythmias, either through anti-arrhythmic drugs or defibrillation, directly averts downstream adverse outcomes.
The link between arrhythmias and reduced cardiac output is well-established, reinforcing this KE's critical role.

Weight of evidence:
MIE: Cardiac Ion Channel Blockade
Numerous in vitro studies using patch-clamp assays show that drugs blocking hERG channels cause QT prolongation.
High-throughput screening assays validate the MIE for predicting cardiotoxicity.
Strength: Strong evidence.
KE1: Prolongation of APD
Studies in isolated cardiomyocytes demonstrate that ion channel blockers prolong APD.
Correlation between QT interval prolongation (a surrogate marker) and APD is well-documented in preclinical and clinical settings.
Strength: Strong evidence.
KE2: Early Afterdepolarizations (EADs)
EAD formation is observed in experimental models of prolonged APD, particularly under conditions like hypokalemia or bradycardia.
Pharmacological inhibitors reducing EAD formation prevent arrhythmias, confirming causality.
Strength: Moderate to strong evidence.
AO: Increased incidence of cardiovascular morbidity and mortality (arrhythmias).
Arrhythmias are experimentally and clinically shown to impair cardiac output.
Evidence is indirect, as reduced cardiac output is a downstream consequence of arrhythmias.
Strength: Moderate evidence.
Evidence for Key Event Relationships (KERs)
MIE → KE1 (Cardiac Ion Channel Blockade → Prolongation of APD)
Strong empirical support from in vitro and in vivo studies demonstrating that ion channel blockers prolong APD.
Strength: Strong evidence.
KE1 → KE2 (Prolongation of APD → EAD Formation)
Clear dose-response relationships between prolonged APD and EAD formation in electrophysiological studies.
Strength: Moderate to strong evidence.
KE2 → AO (EAD Formation → Cardiac Arrhythmias)
Triggered activity consistently follows EADs in experimental models, especially under conditions enhancing cellular excitability.
Strength: Moderate evidence.
AO (Triggered Activity → Cardiac Arrhythmias)
Experimental studies and clinical cases show that triggered activity initiates arrhythmias.
Strength: Moderate to strong evidence.
In Vitro Models:
hERG channel inhibition assays (e.g., patch-clamp studies).
Human-induced pluripotent stem cell-derived cardiomyocytes (hiPSC-CMs) and Cardiac Organoid.
In Vivo Models:
Animal models (e.g., guinea pigs, rabbits, or dogs) are used to assess QT prolongation and arrhythmias.
Computational Models:
QSAR models predict the likelihood of ion channel interactions based on the molecular structure of stressors.

Known modulating factors:
Modulating Factor (MF) | Influence or Outcome | KER(s) involved
Genetic mutations (e.g., LQTS) Electrolyte imbalances Heart rate (bradycardia) Hormonal fluctuations Environmental stressors | Increased sensitivity to ion channel blockade and arrhythmias Amplifies or mitigates APD prolongation, EADs, and triggered activity Prolongs diastolic intervals, increasing EAD risk Modulate ion channel activity and arrhythmogenic potential Alter cardiac electrophysiology (e.g., hypoxia increases arrhythmogenic risk) | MIE → KE1, KE1 → KE2 KE1 → KE2 KE1 → KE2 KE2 → AO

Quantitative considerations:
- Dose-response relationships are well-established for MIE → KE1 (ion channel blockade → APD prolongation).
- Temporal concordance between KE1 → KE2 (APD prolongation → EAD formation) is supported by in vitro studies or Cardiac organoid.
- Clinical QT prolongation thresholds provide a quantitative basis for predicting cadiac toxicity risk.

Potential applications:
This Adverse Outcome Pathway (AOP) provides a mechanistic framework for understanding and predicting the cardiotoxic effects of chemicals and pharmaceuticals. The AOP outlines a sequence of key events (KEs), starting with the molecular initiating event (MIE) of cardiac ion channel blockade, which leads to prolonged action potential duration (APD), early afterdepolarizations (EADs), triggered activity, cardiac arrhythmias, and ultimately, sudden cardiac death. Strong biological plausibility, supported by empirical evidence, underpins the relationships between these events, although quantitative understanding remains moderate for certain transitions. The domain of applicability spans mammalian species, particularly humans, with broad relevance across life stages and both sexes. Modulating factors, including genetic predispositions (e.g., Long QT Syndrome), electrolyte imbalances, co-administration of drugs, and environmental stressors, significantly influence the progression of KEs and the likelihood of the adverse outcome. The AOP is well-suited for regulatory applications, such as drug safety assessment, chemical risk evaluation, and integration into frameworks like the OECD Integrated Approaches to Testing and Assessment (IATA). It also supports research applications, including mechanistic toxicology, the development of alternative testing methods, and personalized medicine. Despite its strengths, limitations such as inter-individual variability, species differences, and data gaps for certain chemical classes highlight the need for further refinement. By addressing these challenges, the AOP can enable more predictive risk assessments, guide regulatory decision-making, and facilitate the safe development of drugs and industrial chemicals. This comprehensive framework underscores the value of AOPs in advancing public health and improving safety evaluation processes.

References:
Sanguinetti, M. C., & Tristani-Firouzi, M. (2006). hERG potassium channels and cardiac arrhythmia. Nature, 440(7083), 463–469.
Roden, D. M. (2004). Drug-induced prolongation of the QT interval. New England Journal of Medicine, 350(10), 1013–1022.
Curran, M. E., et al. (1995). A molecular basis for cardiac arrhythmia: HERG mutations cause long QT syndrome. Cell, 80(5), 795–803.
Vandenberg, J. I., et al. (2012). hERG K+ channels: Structure, function, and role in cardiac arrhythmia. Physiological Reviews, 92(3), 1393–1478.
Kannankeril, P., Roden, D. M., & Darbar, D. (2010). Drug-induced long QT syndrome. Pharmacological Reviews, 62(4), 760–781.
Clancy, C. E., & Rudy, Y. (1999). Linking a genetic defect to its cellular phenotype in a cardiac arrhythmia. Nature, 400(6744), 566–569.
International Council for Harmonisation of Technical Requirements for Pharmaceuticals for Human Use (ICH). (2005). ICH S7B: Nonclinical evaluation of the potential for delayed ventricular repolarization (QT interval prolongation) by human pharmaceuticals.
International Council for Harmonisation of Technical Requirements for Pharmaceuticals for Human Use (ICH). (2005). ICH E14: Clinical evaluation of QT/QTc interval prolongation and proarrhythmic potential for non-antiarrhythmic drugs.
Villeneuve, D. L., et al. (2014). Adverse outcome pathway (AOP) development I: Strategies and principles. Toxicological Sciences, 142(2), 312–320.
OECD. (2018). Users' Handbook Supplement to the Guidance Document for Developing and Assessing Adverse Outcome Pathways. OECD Series on Adverse Outcome Pathways, No. 1. Paris: OECD Publishing.
Cheng, H., et al. (2012). Cardiomyocytes derived from human pluripotent stem cells: A model for studying the cardiac channelopathy long-QT syndrome. Science Translational Medicine, 4(130), 130ra49.
Milnes, J. T., et al. (2010). hERG K+ channel pharmacology: Insights into mechanisms of drug-induced QT prolongation and arrhythmia. Journal of Pharmacological and Toxicological Methods, 61(3), 171–180.
Zipes, D. P., & Wellens, H. J. (1998). Sudden cardiac death. Circulation, 98(21), 2334–2351.
Di Diego, J. M., & Antzelevitch, C. (2009). Cellular basis for the electrocardiographic manifestations of the long QT syndrome: Insights from modeling and experimental studies. Circulation Research, 105(7), 707–721.
Schwartz, P. J., et al. (2013). Clinical aspects of inherited long-QT syndrome: A changing paradigm. Journal of the American College of Cardiology, 62(20), 2017–2022.
Tester, D. J., & Ackerman, M. J. (2007). Postmortem long QT syndrome genetic testing for sudden unexplained death in the young. Journal of the American College of Cardiology, 49(2), 240–246.
O’Hara, T., Virág, L., & Rudy, Y. (2011). Simulation of the undiseased human cardiac ventricular action potential: Model formulation and experimental validation. PLoS Computational Biology, 7(5), e1002061.
Mirams, G. R., et al. (2011). Simulation of multiple ion channel block provides improved early prediction of compounds’ clinical torsadogenic risk. Cardiovascular Research, 91(1), 53–61.
Roden, D. M. (2008). Cellular basis of drug-induced torsades de pointes: From ion channel to clinical disorder. Cardiovascular Research, 68(1), 137–146.
Moss, A. J., & Kass, R. S. (2005). Long QT syndrome: From channels to cardiac arrhythmias. Journal of Clinical Investigation, 115(8), 2018–2024.
Ankley, G. T., et al. (2010). Adverse outcome pathways: A conceptual framework to support ecotoxicology research and risk assessment. Environmental Toxicology and Chemistry, 29(3), 730–741.
Perkins, E. J., et al. (2015). Adverse outcome pathways for regulatory applications: Examining North American and European experience. Environmental Toxicology and Chemistry, 34(9), 1957–1973.